An enzyme class
Reactions measured:
- 3'-Phosphoadenylyl sulfate + Estrone <-> Adenosine 3',5'-bisphosphate + Estrone 3-sulfate
- 3'-Phosphoadenylyl sulfate + Estradiol-17beta <-> Adenosine 3',5'-bisphosphate + Estradiol-17beta 3-sulfate
- 3'-Phosphoadenylyl sulfate + 3beta-Hydroxyandrost-5-en-17-one <-> Adenosine 3',5'-bisphosphate + 3beta-Hydroxyandrost-5-en-17-one 3-sulfate
- 3'-Phosphoadenylyl sulfate + Dopamine <-> Adenosine 3',5'-bisphosphate + Dopamine sulfate
- 3'-Phosphoadenylyl sulfate + p-Nitrophenol <-> Adenosine 3',5'-bisphosphate + 4-Nitrophenyl sulfate
- 3'-Phosphoadenylyl sulfate + hEST <-> Enzyme-ligand complex
- 3'-Phosphoadenylyl sulfate + Diethylstilbestrol <-> Adenosine 3',5'-bisphosphate + Diethylstilbestrol sulfate

EC 2.8.2.4, estrone sulfotransferase (SABIO-RK enzyme)
Other names: 3'-phosphoadenylyl-sulfate:estrone 3-sulfotransferase; 3'-phosphoadenylyl sulfate-estrone 3-sulfotransferase; estrogen sulfotransferase; estrogen sulphotransferase; oestrogen sulphotransferase; 3'-phosphoadenylylsulfate:oestrone sulfotransferase
Class: Transferases > Transferring sulfur-containing groups > Sulfotransferases